Precision Medicine for Paediatric Severe Asthma: Current Status and Future Direction [Corrigendum]
Precision Medicine for Paediatric Severe Asthma: Current Status and Future Direction [Corrigendum]. J Asthma Allergy. 2021;14:785-787. PMC8259730, F1

Eosinophilic asthma inflammatory pathways. There are two aetiologies for eosinophilic inflammation in asthma: an allergic pathway triggered by allergens and a non-allergic mechanism triggered by microbes, pollutants and glycolipids. The key mediators in the pathways are depicted below. Eosinophils release cationic proteins,57 which lead to bronchial epithelial tissue damage, thus causing airways hyper-responsiveness. Eosinophils also lead to airway smooth muscle cell proliferation through increased eosinophils adhesion caused by the release of cationic proteins and the eosinophilic effect on transforming growth factor-β1 and gene coding of wingless/integrase-1 signaling. IL-13 triggers mucus hyper-secretion. Figure created with BioRender.com.

Text mining of the figure suggests these Homo sapiens genes: IL25, IL33, TSLP
